Relations of Homo sapiens DEFB134 in Comparative Toxicogenomics Database, through Pathway Commons

DEFB134 is affected by benzo[a]pyrene [PMID 27901495]; cadmium atom [PMID 35301059].